Triclosan (part 1 of 3)
Homo sapiens, Comparative Toxicogenomics Database, MeSH D014260

Triclosan results in decreased expression of mRNA:
- A2M, A2M-AS1, A4GALT, AARD, ABAT, ABCA2, ABCA3, ABCA8, ABCC6, ABCC6P2, ABCC9, ABLIM1, ABRA, ABTB2, ABTB3, ACACB, ACADL, ACADSB, ACAN, ACE, ACSF2, ACSL1, ACTA1, ACTC1, ACTN2, ACTN3, ADA2, ADAM22, ADAM23, ADAM28, ADAMTS1, ADAMTS12, ADAMTS8, ADAMTSL1, ADAMTSL3, ADCY1, ADCY2, ADCY9, ADGRD1, ADGRD1-AS1, ADGRG2, ADGRG6, ADM, ADORA1, ADPRHL1, ADRA1D, ADRA2B, ADRB2, AFAP1L1, AFF2, AFP, GPAT3, AGT, AHSG, AJM1, AKAP6, AKR1C1, AKR1C3, ALDH1A1, ALDH4A1, ALDOA, ALDOC, ALPK3, AMER2, AMIGO1, AMPH, ANGPTL1, ANK2, ANKRD33B, ANKRD34A, ANKRD63, ANO1, ANO4, APBA1, APCDD1L, APCDD1L-DT, APELA, APLNR, APOBEC2, APOLD1, AQP10, ARHGAP11A, ARHGEF15, ARHGEF6, ARK2C, ARL10, ARL9, ARSJ, ART3, ARTN, ASB10, ASB13, ASB2, ASF1B, ASIC2, ASIC4, ATAD2, ATOH8, ATP1A2, ATP1B2, ATP2A2, ATP2A3, ATP2B2, ATP8A2, AURKA, B3GALT1, B4GALNT3, BACE2, BAMBI, BANCR, BANK1, BCL2, BDH1, BICC1, BIRC5, BLCAP, BMP2, BMP2K, BMP7, BRCA1, BRINP2, BTG1, BUB1, BZW2, C10orf71, C11orf21, C11orf96, C14orf180, C1orf105, C1QL3, C1QTNF1-AS1, C22orf15, C2CD2, C3orf52, C3orf80, C6orf141, C7, C9orf50, CA5B, CACNA1A, CACNA1B, CACNA1D, CACNB2, CACNG6, CADPS, CADPS2, CALB2, CALHM5, CAMK2D, CAP2 (PMID 30510588)
- CAPN3, CASQ1, CASQ2, CASZ1, CCDC141, CCDC160, CCDC69, CCND1, CCRL2, CD34, CD53, CD93, CDC14A, CDC20, CDC20B, CDC45, CDC6, CDCA7, CDCA7L, CDH10, CDH13, CDH15, CDH2, CDH20, CDH5, CDH6, CDH8, CDHR3, CDHR5, CDK6, CDKN2B, CDT1, CEND1, CENPE, CENPF, CENPI, CEP126, CES5AP1, CGNL1, CHAD, CHCHD10, CHDH, CHMP4C, CHRD, CHST11, CHST13, CHST15, CHST3, CITED4, CKB, CKM, CKMT1A, CLDN3, CLDN6, CLDN9, CLEC2L, CLIC5, CMKLR1, CMKLR2, CMTM5, CMYA5, CNKSR2, CNMD, CNN1, CNNM1, CNNM2, CNTN3, COBL, COL11A2, COL14A1, COL22A1, COL2A1, COL5A3, COL6A4P2, COL8A1, COL9A1, COLGALT2, CORIN, CORO6, COX6A2, COX7A1, CPA4, CPEB2, CPEB4, CPM, CPN2, CPNE4, CPT1A, CPXM2, CRABP2, CRACR2B, CREM, CRHBP, CRIP1, CRIP2, CRIPTO, CRYAB, CRYM, CSRP3, CTNNA2, CTNNA3, CTNND2, CXCL12, CXCR4, CYBB, CYCS, CYP2A7, CYSLTR2, DAB1, DACT3-AS1, DBNDD2, DCLK3, DDAH1, DDIAS, DDIT4L, DDN, DERL3, DEUP1, DGAT2, DGCR6, DGKG, DGKI, DHRS9, DIXDC1, DKK1, DKK3, DLAT, DLGAP5, DNAJA4, DNMBP-AS1, DOCK11, DOK6, DPP7, DPY19L2P1, DPY19L2P2, DPYSL5, DTL, DTNA, DUSP26, DUSP5, DUSP6, DUSP9, DYNC1I1, DYNLT5, DYSF, E2F2, E2F7, E2F8, EDN1, EDNRA (PMID 30510588)
- EEF1A2, EFCAB13, EHD3, ELAPOR2, ELFN1, ELN, EMCN, ENG, ENO3, ENTREP1, EOMES, EPB41L2, EPB41L3, EPCAM, EPCAM-DT, EPDR1, EPHA10, EPHA5-AS1, EPHA7, EPHA8, EPPK1, ERCC6L, ERVMER34-1, ERVV-2, ESPN, ESRRG, ETV1, ETV5, EXO1, EXOC3L2, EXOC3L4, EXOC6B, EXPH5, EXTL1, EXTL3, EXTL3-AS1, F2RL2, FABP3, FABP6, FADS6, FAM110D, FAM13C, FAM182B, FAM222A, FAM234B, FAM78A, FAM81A, SACK1D, SACK1F, FAR2, FBLN2, FBN2, FBXL13, FBXL22, FBXO40, FER1L4, FEZ1, FGF10, FGF10-AS1, FGF8, FGF9, FGFBP3, FHL2, FHOD3, FIGN, FILIP1, FITM1, FITM2, FKBP5, FN1, FNBP1, FNIP2, FOXA3, FOXC1, FOXCUT, FOXF2, FOXH1, FOXI3, FOXP1, FRMD3, FRMD5, FRMPD4, FSD1, FSD2, FXYD1, FZD1, FZD7, G0S2, GAB2, GAB3, GABRB2, GAL, GALNT18, GALNT5, GASK1B, GATA2, GATA2-AS1, GATA3-AS1, GATM, GAU1, GBX1, GCSAM, GCSHP3, GDF10, GDF2, GDF6, GDPD2, GFAP, GFRA1, GFY, GGT3P, GIMAP8, GINS2, GIPR, GJA4, GJD3, GLDC, GLP1R, GLRB, GLRX, GNAO1, GNAZ, GOT1, GPI, GPM6A, GPM6B, GPR135, GPR157, GPR17, GPR176, GPR183, GPR37, GPR75, GPRASP1, GPRIN2, GPX3, GRAP2, GRB14, GREP1, GRHL1, GRIA3, GRID2, GRIK1, GRIK2, GRK3, GRM3, GRM8, GSTO1, GTSE1, GUCY1A2 (PMID 30510588)
- GYG1, GYS1, H1-9P, H2BC21, HACD1, HACD2, HACD4, HAMP, HAPLN1, HAPLN2, HAPLN4, HCN1, HCN4, HCRT, HDAC9, HEBP2, HEG1, HERC3, HES4, HEY2, HEYL, HHATL, HIGD1A, HIPK4, HJURP, HJV, HK1, HLA-DPA1, HLA-DPB1, HLA-DRB1, HMCN1, HMGA2, NSG2, HOPX, HRC, HRH2, HS3ST3B1, HSPB2, HSPB3, HSPB7, HTATIP2, HTATSF1P2, HTR1B, HTRA1, ICAM4, ICAM5, ID1, ID3, IDH3A, IGFBP7, IGFBP7-AS1, IL17D, IL25, IL27RA, IL4R, ILDR2, INA, INAFM2, INAVA, INE2, IPO11, IQGAP2, IQGAP3, IRX3, IRX4, IRX5, ISL1, ITGA1, ITGA10, ITGA7, ITGAD, ITGB1BP2, ITGB3, ITGB5, ITLN2, JAG1, JAK3, JAKMIP2, JAM3, JMJD1C-AS1, JPH2, KANK1, KAZALD1, KBTBD13, KCNA1, KCNA7, KCNH7, KCNIP2, KCNIP2-AS1, KCNJ11, KCNJ12, KCNJ5, KCNJ8, KCNK13, KCNMB1, KCNQ3, KCNS1, KCNT2, KDM6A, KIAA0319, KIAA1549L, KIF11, KIF14, KIF18A, KIF1A, KIF21A, KIF23, KIF26B, KIF4A, KLF1, KLF15, KLHDC8B, KLHL13, KLHL14, KLHL30, KLHL4, KLHL41, KNL1, KRT77, LAMA1, LAMA2, LAMA4, LAMB1, LAMB3, LAPTM4B, LBH, LCN15, LCP1, LDB3, LEFTY2, LGALS4, LGI2, LGI4, LGMN, LHFPL2, LHX8, LIMS2, LIN28A, LIN7A, LINC00092, LINC00158, LINC00482, LINC00881, LINC00997, LINC01099, LINC01123, LINC01170, LINC01198, LINC01224, LINC01372 (PMID 30510588)
- LINC01488, LINC01619, LINC01659, LINC02881, LIX1, LMO2, LMO3, LMO7, LMOD2, LNPEP, LORICRIN, LPAR3, LRAT, LRRC10, LRRC10B, LRRC14B, LRRC17, LRRC4, LRRC52-AS1, LRRC63, LRRC73, LRRC8C, LRRC8C-DT, LRRTM1, LRRTM3, LTBP1, LTK, LURAP1, LY6S-AS1, MAFB, MAMDC4, MAOB, MAP2, MAP3K15, MAP3K20, MAP6, MAP7, MARVELD2, MASP1, MB, MBOAT1, MC4R, MCAM, MCRIP2, MDFIC, MDGA2, MDH1, ME3, MECOM, MEF2C, MEF2C-AS1, MFHAS1, MGARP, MGST1, MHRT, MICAL2, MICAL3, MIR133A1HG, MIR1915, MIR1915HG, MIR208A, MIR3132, MIR670HG, MIR6717, MIR99AHG, MITF, MIXL1, MKI67, MLIP, MMRN2, MOXD1, MRAP2, MRGPRF, MROH7, MROH7-TTC4, MSRB3, MTCL1, MTHFD2, MTSS1, MTUS2, MYADML2, MYBL2, MYBPC3, MYBPHL, MYCBP2-AS1, MYCT1, MYH11, MYH6, MYH7B, MYL3, MYL4, MYL7, MYL9, MYLK3, MYO18A, MYO18B, MYOCD, MYOM1, MYOZ1, MYOZ2, MYOZ3, MYPN, MYRFL, MYZAP, MZB1, N4BP3, NAAA, NALF1, NAV1, NAV2-AS2, NBPF8, NCAPH, NCEH1, NCOA2, NCR3LG1, NDRG2, NEBL, NEFL, NELL2, NES, NETO1, NEURL1B, NEURL2, NEXMIF, NEXN, NFAM1, NGFR, NHLH2, NID1, NIPAL4, NKAIN2, NKD1, NKX2-5, NKX2-6, NKX3-1, NKX6-2, NMRK2, NNT-AS1, NOG, NPAS4, NPB, NPPB, NPTN, NPTN-IT1, NPTXR, NR2F1, NRARP, NRCAM, NRG2, NRP1 (PMID 30510588)
- NRXN1, NRXN3, NTM, NTN4, NTRK1, NUDT4, NUF2, NUP210, NUP62CL, NXPH3, OBI1-AS1, OCLN, OIT3, OLMALINC, OPCML, OSBPL3, OTX2, P2RX1, P2RY2, PAIP2B, PALM2AKAP2, PAM, PAQR5, PBK, PCARE, PCDH1, PCDH20, PCDH8, PCDHA12, PCGF5, PCLAF, PCSK2, PCYT2, PDE2A, PDE3B, PDE4C, PDGFA, PDGFA-DT, PDHA1, PDK1, PDLIM3, PDLIM5, PDZRN3-AS1, PFKFB4, PFN1P2, PGA3, PGA5, PGAM2, PGBD5, PGLYRP4, PGM1, PHACTR3, PHF24, PHYHIPL, PIF1, PIMREG, PIP4P2, PKIA, PKM, PKMYT1, PLA2G4C, PLA2G4F, PLAAT1, PLAAT3, PLCL2, PLCXD3, PLIN5, PLN, PLOD2, PLPP7, PLSCR5, PLXNC1, PNMA2, PNMT, PNOC, POFUT4, POLQ, POM121L9P, POMC, POPDC1, POPDC2, POU4F1, PPARGC1A, PPFIA4, PPIF, PPM1J, PPP1R12B, PPP1R13B, PPP1R14C, PPP1R16B, PPP1R1A, PPP1R1B, PPP1R3A, PPP1R3C, PPTC7, PRADC1, PRDM8, PRDX1, PREX1, PRF1, PRIMA1, PRKAG2, PRKAR2A, PRKAR2B, PRKCH, PRKG1, PRKG1-AS1, PROB1, PRODH, PROX1, PRPH2, PRR11, PRSS23, PRSS42P, PSKH2, PTCHD4, PTGES3L, PTH2, PTPRD-AS1, PTPRM, PTPRN2, PTPRZ1, QPCT, QRFPR, RAB31, RAB39B, RAB3IP, RAD51AP1, RADIL, RAPGEF5, RARB, RASGRP2, RASL10B, RASL11B, RASL12, RASSF5, RBM20, RBM24, RBM38, RBM5-AS1, RBMS3, RBMS3-AS3, RBP7, RCAN2, RCAN3, RCSD1, RD3, REEP1, REEP6, RENBP (PMID 30510588)
- REPS2, RET, RGL3, RGN, RGS6, RGS9, RHOBTB3, RILP, RIMKLA, RNASE1, RND2, RNF125, RNF157, RNF180, RNF207, RNF217-AS1, ROBO4, RRAD, RRAGD, RRM2, RSPO3, RTL5, RTN4RL1, RXRG, RYR1, RYR2, S1PR5, SALL1, SAMSN1, SAPCD2, SCARF1, SCD, SCT, SCUBE1, SDHA, SEC14L5, SELL, SEMA3D, SEMA3E, SEMA3G, SEMA5A, SEMA6A-AS1, SEMA6B, SELENOW, SERINC5, SERP2, SERPINE2, SERPINI1, SERTM1, SEZ6L, SFRP4, SGCA, SGCG, SGIP1, SGPP2, SH3BGR, SH3KBP1, SH3RF3, SHD, SHISA6, SHOX2, SIRPA, SIRPB1, SLC10A4, SLC11A1, SLC13A5, SLC15A2, SLC16A10, SLC16A12, SLC16A12-AS1, SLC1A3, SLC20A2, SLC22A3, SLC25A12, SLC25A4, SLC26A9, SLC27A6, SLC28A3, SLC29A1, SLC29A2, SLC2A3, SLC2A4, SLC30A2, SLC30A8, SLC35G3, SLC38A4, SLC39A14, SLC39A8, SLC41A1, SLC47A1, SLC4A4, SLC51B, SLC5A1, SLC6A4, SLC7A1, SLC7A3, SLC7A4, SLC8A1, SLCO2A1, SLFN13, SMAD6, SMAD9, SMPX, SMYD1, SNAP91, SNHG4, SNORD25, SNRPN, SNTA1, SOBP, SOD2, SOD3, SORBS1, SORBS2, SORCS1, SORCS3, SORL1, SOST, SOX17, SOX18, SOX3, SOX9, SP6, SPATA25, SPEGNB, SPHK1, SPHKAP, SPN, SPON1, SPRY1, SPRY4, SPTB, SPTBN1, SRL, SRPX, SST, ST6GAL1, ST6GALNAC1, ST6GALNAC4, ST7-AS2, ST8SIA4, STBD1, STC2, STEAP1B, STEAP2, STEAP3, STING1, STRIP2, STUM, STXBP6 (PMID 30510588)
- STYXL2, SUGCT, SYNGR2, SYNM, SYNPO2, SYNPO2L, SYPL2, SYT1, SYT11, SYT7, SYT9, SYTL2, TAC1, TACC2, TACR2, TAFA4, TAGLN, TAL1, TBX10, TBX2, TBX20, TBX2-AS1, TCEA3, TCEANC2, TCIM, TCP10L, TENM3-AS1, TESC, TFAP2A, TFEB, TFPI2, TGFB1I1, TGFB2-AS1, TGM2, THBS4, THBS4-AS1, THPO, THSD7A, TIE1, TIPARP, TLE2, TLE6, TM6SF2, TMC6, TMEM121, TMEM144, TMEM150C, TMEM163, TMEM185A, TMEM215, TMEM229A, CDC50B, TMEM38A, TMEM71, TMOD1, TMT1B, TNIK, TNMD, TNNC1, TNNC2, TNNI3, TNNT2, TOB1-AS1, TOB2P1, TOP2A, TOR4A, TPD52L1, TPM1, TPM3P9, TPPP3, TPTE2P5, TPX2, TRABD2B, TRDN, TRH, TRIB1, TRIM14, TRIM47, TRIM55, TRIM63, TRIM69, TRIM71, TRIML2, TRMT9B, TRPC3, TRPM4, TSC22D1-AS1, TSC22D3, TSGA10IP, TSPAN13, TSPAN2, TSPAN32, TSPAN33, TSPAN7, TTBK1, TTC39A, TTN, LRRC74BNL, TXLNB, TYMS, TYMSOS, UBE2QL1, UGP2, UHRF1, UNC45B, UNC5B, UNC80, UNCX, UPB1, USP2, USP28, UTS2R, VAT1L, VCAM1, VCAN, VEGFA, VEGFC, VEPH1, VHRT, VIL1, VLDLR, VLDLR-AS1, VRTN, VSIG10, VSNL1, VSTM2A, VSTM2L, VTCN1, VWDE, WDR76, WDR86, WDR86-AS1, WFDC1, WNK2, WNT2, WNT5B, WNT6, WSCD2, XIRP1, XK, XPO4, XPR1, XRCC2, YPEL4, ZC2HC1A, ZDHHC2, ZDHHC23, ZDHHC8BP, ZEB1, ZFPM1 (PMID 30510588)
- ZMAT4, ZNF385B, ZNF436, ZNF702P, ZNF704, ZNF761, ZNF774, ZNF813, ZNF888, ZNRF2P1, ZSCAN1 (PMID 30510588)
- ABCB11, ABCC2, ABCC3, ATF4, ATF6, ATG7, BCL2L1, CASP3, CDH11, COL1A1, COL1A2, COL3A1, COL4A1, COL4A2, COL5A1, COL6A3, CCN2, CTSK, CTTN, CXCL8, CYLD, DDIT3, FAS, FASN, HSPA5, IER3, IL1R1, KRT18, LDLR, LY96, MAP1LC3B, MLXIPL, NR0B2, NR1I2, NR1I3, RIPK1, SERPINE1, SH3GLB1, SLC10A1, SLC51A, SQSTM1, SULT2A1, TGFB2, THBS2, TLR3, TNFRSF10A, TP53, UGT2B4 (PMID 34681664)
- ACE2, CAVIN4, MYL2, TCAP, TNNT1 (PMID 28940058)
- ADIPOQ, FABP4, LPL (PMID 22726953)
- TIMP1, TIMP2, TIMP3 (PMID 26604029)
- ACOX1, PPARA (PMID 25193434)
- DNMT1, MECP2 (PMID 26970259)
- BAX (PMID 24835555)
- CDH1 (PMID 33171535)
- CDKN1A (PMID 24684733)
- ESR1 (PMID 24740835)

Triclosan results in increased expression of mRNA:
- ABCB4, ABCG1, ABHD12B, ABI3BP, ACKR3, ACR, ACTL8, ADAM12, ADAM15, ADAM18, ADAM33, ADAMTS16, ADAMTS16-DT, ADAMTS4, ADAP1, ADCYAP1, ADGRB1, ADRA2A, AFAP1L2, AGAP4, AGAP6, AGTR2, AHR, ALDH1A2, ALDH3B1, ALOX15, ALOX15B, ALOX5, ALPK1, ALX4, AMIGO2, ANG, ANGPTL2, ANKRD13B, ANKRD33, ANKS1B, ANO8, ANO9, ANXA8, ANXA8L1, AP1G2, APLN, APOBEC3B, APOBEC3B-AS1, AQP1, AQP7, ARAP2, ARHGAP10, ARHGAP20, ARHGAP22, ARHGAP24, ARHGAP28, ARHGAP29, ARHGAP6, ARHGDIB, ARHGEF3, ARHGEF37, ARID5B, ARSL, ASGR2, ASPHD1, ASS1, ATAD3C, ATOH7, ATP6V1B1, ATP7B, B4GALNT4, BAIAP2L1, BDKRB1, BDKRB2, BHLHE40, BICDL1, BLVRB, BMP1, BNC1, BNC2, BOC, BTN3A3, C1orf53, C1QL4, C1QTNF3, C3, C4BPB, C4orf33, CA11, CA12, CA8, CAB39L, CACNA1H, CACNG4, CACNG8, CAMK2N1, CAMK2N2, CAPG, CAPN6, CARD16, CARNS1, CASP9, CAV1, CBLN1, CBLN2, CCDC152, CCDC159, CCL25, CCND2, CCNG2, CD24, CD248, CD300A, CD300E, CD7, CDC42EP1, CDC42EP5, CDCA3, CDCP1, CDH1, CDH12, CDH3, CDKN1C, CDON, CDS1, CDX1, CEACAM22P, CEBPB, CEBPB-AS1, CEBPD, CELA2B, CELF4, CEMIP, CFAP44, CFAP47, CGN, CHAT, CHGB, CHI3L1, CIMAP1B, CISH, CLCF1, CLDN15, CLEC11A, CLIC3, CLMAT3, CLSTN2, CNKSR3, CNR1, CNTN1, CNTN2, CNTNAP3, COBLL1, COL11A1 (PMID 30510588)
- COL21A1, COL26A1, COL3A1, COL5A1, COL6A5, COL8A2, COX6B2, CPA1, CPNE7, CPZ, CREB3L3, CREB5, CRISPLD2, CRTAC1, CSDC2, CSF1, CSMD2, CSRNP1, CST3, CST6, CTSH, CX3CL1, CXCR2, CXCR2P1, CXXC1, CYB5R2, CYGB, CYP1B1, CYP2W1, CYTL1, DAB2, DAPK2, DAW1, DCN, DENND1B, DHX58, DIRAS1, DIRC3, DISP2, DNAAF3, DNAH2, DNAJC22, DNM1P35, DOC2B, DPEP1, DPP4, DPYSL4, DSC2, DSC3, DSCAML1, DSG1, DSG2, DSG3, DSG4, DTX1, DTX3L, EFHD2, EFNA3, EGLN3, ELAVL3, ELF3, ELF4, ELMOD1, ELOVL4, EMID1, EMX1, EN1, ENDOD1, ENPEP, ENTPD3, EPB42, EPHA3, EPHA6, EPHB1, EPHB6, EPIST, EPS8L1, EPS8L2, ERAP2, ERLN, ERP27, EVA1A, EZR, EZR-AS1, F3, FAH, FAM107B, FAM124A, FAM133A, FAM163A, FAM171A2, FAM221A, FAM53A, RIPOR3, FAM78B, FANK1, FBLN1, FBLN5, FBXL8, FBXO2, FBXO24, FBXO25, FCHSD1, FJX1, FLRT1, FLT3, FMO1, FOSL2, FOXB1, FOXF1, FOXJ1, FRMPD1, FRZB, FST, FTL, FYB2, GABRA2, GABRG3, GADD45G, GAL3ST1, GAL3ST2, GALNT10, GALNT13, GALNT14, GALNT17, GALNT9, GARIN5B, GAS1, GASK1A, GCNT1, GDF5, GDF7, GDPD5, GFRA2, GGT5, GJA1, GJA5, GLB1L2, GLIS3, GLRA4, GLT8D2, GNB3, GOLGA7B, GOLGA7B-DT, GPC5, GPNMB, GPR155, GPR85, GPRC5C, GRB7 (PMID 30510588)
- GRIN2C, GRM2, GRM7, GRP, GSDMA, GUCY2C, H19, HAND1, HAS1, HBE1, HCFC1R1, HDAC10, HERC5, HERC6, HLA-F-AS1, HLX, HLX-AS1, HMCN2, HMGCLL1, HMOX1, HNF4A, HNMT, HOATZ, HOMER2, HOTAIRM1, HOXA1, HOXA11-AS, HOXA2, HOXA3, HOXA4, HOXA-AS2, HOXB2, HOXB4, HOXB5, HOXB6, HOXB7, HOXB8, HOXB9, HOXB-AS3, HOXC4, HOXC5, HOXC6, HOXC8, HOXC9, HOXD4, HOXD8, HOXD9, HOXD-AS2, HPCAL4, HPX, HSBP1L1, HSF4, HTR1E, HVCN1, ICOSLG, IER5, IFI35, IFIT3, IFITM1, IFITM3, IGF2, IGF2-AS, IGFALS, IGFBP2, IGFBP3, IGFBP5, IGLON5, IL10RA, IL11, IL17RD, IL17RE, IL1B, IL1R1, IL6R, IMPDH1, INAFM1, INS-IGF2, INSYN1, INTS6, IP6K3, IPCEF1, IPO5P1, IQCN, IQSEC3, IRF1, IRX1, IRX2-DT, ISLR, ISLR2, ITGA11, ITGA3, ITIH5, ITK, ITPR2, JDP2, KCNAB2, KCNAB3, KCNE3, KCNE4, KCNIP1, KCNJ3, KCNK15, KCNK5, KCNK6, KCTD12, KDR, KIAA0040, KIAA1217, KIF21B, KIFC3, KISS1R, KLF9, KLHL29, KLHL32, KLHL35, KLK10, KLK5, KLK6, KLK7, KLK8, KREMEN2, KRT16, KRT16P1, KRT16P2, KRT16P3, KRT17, KRT19, KRT24, KRT3, KRT42P, L1CAM, LAMA5, LCN1, LCTL, LDB2, LFNG, LGALS1, LGALS2, LGALS3, LGALS3BP, LGALS9C, LGR5, LIF, LINC00312, LINC00479, LINC00545, LINC00605, LINC00618, LINC00668, LINC00673 (PMID 30510588)
- LINC00842, LINC00877, LINC00887, LINC01116, LINC01238, LINC01266, LINC01467, LINC01561, LINC01586, LINC01798, LINC01819, LINC02200, LINC02381, LINC02610, LITATS1, LMCD1, LMNTD2, LMTK3, LONRF2, LPAR1, LPCAT2, LRATD1, LRBA, LRG1, LRP2, LRRC4C, LRRN1, LRRN2, LSP1, LUM, LURAP1L, LY6G6D, LY6H, MAB21L2, MACROD2, MAF, MAP3K6, MAPK11, MAPK8IP2, MARCKS, MATN1, MATN1-AS1, MCHR1, MCOLN3, MCTP2, MEDAG, MEIS3, MEOX1, MERTK, MET, MFAP5, MGAT4C, MGP, MIR193A, MIR24-1, MIR3074, MIR3187, MIR429, MIR483, MIR503, MIR503HG, MIR8083, MLC1, MLN, MME, MMP2, MMP28, MN1, MOCOS, MOV10L1, MRC2, MRO, MS4A6A, MSLN, MT2A, MT3, MVP, MX1, MYCN, MYH15, MYL1, MYL11, MYLIP, MYO15A, MYO5B, MYRF, NACC2, NALT1, NBEAL2, NBPF22P, NCKAP1L, NDNF, NEK5, NELL1, NEU4, NFIX, NGF, NHERF1, NHSL1, NHSL3, NKAIN3, NKX2-8, NKX3-2, NLRC5, NMI, NMNAT2, NMNAT3, NMRK1, NNMT, NOX4, NPHS1, NPNT, NPR1, NPTX1, NPY, NPY2R, NRG3, NRSN1, NRXN2, NSG1, NTN1, NTRK2, NTRK3, NUDT18, ODAPH, OGFRL1, OGN, OLFM1, OLFM2, OLFML2B, OLFML3, OLR1, OPRL1, OPTN, OSR1, OTOL1, OTUD1, OTUD7A, OXCT1, PAEP, PAMR1, PARD6B, PARG, PARP10, PARP14, PARP9, PBX3, PCDH11X, PCDH15, PCOLCE (PMID 30510588)
- PCOLCE-AS1, PCP4, PCSK1N, PCSK5, PCSK6, PDCD4-AS1, PDE1B, PDE1C, PDGFC, PDIA2, PDLIM4, PDPN, PEG10, PENK, PGM5-AS1, PHC2, PHETA2, PHGDH, PHLDB2, PICART1, PIK3IP1, PITX1, PITX3, PKHD1L1, PKP3, PLA2G2A, PLA2G4D, PLAC1, PLAT, PLAUR, PLB1, PLCH1, PLD5, PLEK2, PLEKHG3, PLLP, PLPP2, PLPP4, PLPPR3, PLXNB2, PLXNB3, PODXL, PODXL2, POMGNT2, POSTN, POU3F1, PLPP3, PPARG, PRAG1, PRCD, PRECSIT, PRKCG, PRODH2, PROK1, PRPH, PRR36, PRRG4, PRRX1, PRX, PSD, PSMB8, PTGDS, PTGER4, PTGS1, PTPN3, PTPRH, PTPRT, PTPRU, PXK, RAB11FIP4, RAB11FIP5, RAB33A, RAB37, RAB38, RAMP1, RAPGEF3, PLAAT4, RASAL1, RASD2, RASSF7, RBM47, RBP3, RELL2, RERG, RFTN2, RGCC, RGS1, RGS11, RGS13, RHBG, RHCE, RHOB, RHOU, RHOV, RHPN2, RIMS1, RIPK4, RNASE4, RNF183, ROBO2, ROBO3, RPP25, RRBP1, RSPO1, RTN4R, RUNX2, SAMD5, SBK2, SCG3, SCN3B, SCTR, SEC16B, FUT2BP, SELENOP, SEMA3F, SEMA4C, SEMA7A, SERPINA5, SERPINB9, SERPINE3, SERPINF2, SERTAD4, SERTAD4-AS1, SEZ6L2, SFRP2, SFRP5, SFTPD, SFXN3, SGCD, SGMS2, SHANK1, SHB, SHISA3, SHISA8, SHISAL1, SIGLEC9, SILC1, SKAP2, SKOR1, SLA, SLC10A3, SLC18A3, SLC22A31, SLC24A3, SLC25A22, SLC27A3, SLC2A1, SLC34A2, SLC35E4, SLC35F1 (PMID 30510588)
- SLC35F2, SLC39A2, SLC44A3, SLC45A3, SLC5A11, SLC5A7, SLC60A1, SLC60A1-AS1, SLC66A3, SLC6A12, SLC6A13, SLC6A15, SLC6A19, SLC6A2, SLC7A10, SLC7A7, SLC7A8, SLC8A2, SLCO2B1, SLN, SMCO3, SMPD3, SMPDL3B, SNHG22, SNTB1, SNX10, SOCS1, SORCS2, SOX6, SP100, SP140L, SPARC, SPATA33, SPIN2A, SPINT1, SPMIP8, SPOCK1, SPON2, SPRR2F, SPSB1, SPTBN2, SRRM3, SSC4D, SSH3, SSTR3, ST6GALNAC3, STAB2, STARD13, STK26, STMN2, STON1, SULT4A1, SUSD2, TAC3, TAFA3, TAMALIN, TCEAL2, TDO2, TENM2, TENM2-AS1, TENT5C, TEPSIN, TEX26-AS1, TGFBI, TGFBR3, THBD, THRSP, THY1, TILAM, TIMM23B, TINAGL1, TLR3, TMEM100, TMEM108, TMEM119, TMEM132B, TMEM151A, TMEM176A, TMEM190, TMEM191A, TMEM229B, TMEM235, TMEM255A, TMEM272, TMEM35A, TMEM37, TMEM63C, TMEM88, MYMK, TMT1A, TNFAIP3, TNFRSF18, TNNT1, TNS1, TOGARAM2, TOP6BL, TOX3, TPBGL, TPSG1, TRADD, TRAPPC2L, TRIM22, TRPM5, TRPV6, TSPAN5, TSPO, TTC29, TTLL10, TUBB2B, TUBB3, TXNRD2, TYMP, TYRP1, UBA7, UBXN10, UNC5B-AS1, UNC5D, UPK3B, URAD, VASN, VGF, VGLL2, VSTM4, VTN, WDFY4, WNT9A, WT1, WT1-AS, WWOX, ZBTB7C, ZFHX4, ZNF488, ZNF491, ZNF503, ZNF503-AS2, ZNF541, ZNF579, ZP3 (PMID 30510588)
- ABCC4, ACOX1, ADAMTS2, ADGRG1, BCL2, CCR2, COL14A1, COL15A1, COL4A3, COL4A4, FBN1, IFI16, IL6, INHCAP, ITGB8, MLKL, NLRP3, NR1H4, RIPK3, SLC51B, SREBF1, TGFB1, TJP2, TNFRSF9, VCAN, VWF (PMID 34681664)
- ABCB1, ABCC1, ABCC2, ABCC3, ABCG2, CYP1A2, CYP2B6, CYP2C11, CYP2C19, CYP2C22, CYP2C9, CYP2D6, CYP3A4, CYP3A5, CYP4A11, CYP4B1, UGT1A1, UGT2B7 (PMID 29849464)
- IGFBP1, LEFTY1, MMP3, MMP9, PRL (PMID 26604029)
- MIR193B, MIR206, MIR22, TFF1 (PMID 24740835)
- KCNJ2, MYH6 (PMID 28940058)
- CCND1 (PMID 24684733)
- LEP (PMID 38048832)

Triclosan affects the expression of mRNA:
- ACSL4, APEX1, CAT, CCN2, COL1A1, COL1A2, CS, DGAT1, DGAT2, ERCC1, FASN, GPX1, GSR, GSS, LPIN1, PDGFB, PPARA, PPARG, SOD1, SREBF1, TGFB2, VIM (PMID 31714634)
- ACTA2, CD36, COL5A2, CYP2B6, CYP3A4, CYP7A1, DCM, MAPK8, MMP1, PCOLCE2, SLCO1B1, SPP1, TNFSF10 (PMID 34681664)

Triclosan results in increased methylation of gene:
- APC, APOLD1, AQP1, CD93, CLDN6, COL7A1, DNAJC6, FERMT3, FOXG1, GDF2, GNAS, GP9, H1-1, HCRT, JAK3, MAD1L1, MAFG, MPIG6B, NFAM1, NUAK1, PEG10, PLEC, PLEKHA6, PPP1R18, PYCARD, RGMA, RNH1, SGCE, SLC16A11, SLC35C1, SPATA13, SYNGAP1, ZBBX (PMID 34523531)
- CDKN2A (PMID 26970259)

Triclosan results in increased expression of protein:
- CDH2, CTSB, CTSD, CXCR4, MMP2, MMP9, SNAI1, SNAI2 (PMID 28844962)
- IL1B, TSLP (PMID 26048654)
- CCND1 (PMID 24684733)
- IL6 (PMID 38055018)
- TFF1 (PMID 24740835)

Triclosan results in decreased expression of protein:
- BAX, CDKN1A (PMID 24835555)
- DNMT1, MECP2 (PMID 26970259)
- CDH1 (PMID 28844962)
- ESR1 (PMID 24740835)
- IL33 (PMID 26048654)
- NKX2-5 (PMID 30510588)

Triclosan results in increased activity of protein:
- CYP3A4 (PMID 23899473)
- NR1I2 (PMID 15885729)
- NR1I3 (PMID 28536195)

Triclosan results in decreased activity of protein:
- DIO1 (PMID 29228274)
- HSD3B1 (PMID 36470526)
- IYD (PMID 24012475)

Triclosan results in decreased expression of:
- GATA3, GATA4 (PMID 30510588)

Triclosan results in increased secretion of protein:
- IGFBP1, PRL (PMID 26604029)

Triclosan binds to protein:
- PPARG (PMID 25314719)
- TTR (PMID 29427707)

Triclosan results in decreased expression of mRNA alternative form:
- CDKN2A (PMID 26970259)

Triclosan affects the expression of protein:
- FASN (PMID 31714634)

Triclosan metabolite results in increased activity of protein:
- NR1I3 (PMID 28536195)

Triclosan results in decreased methylation of gene:
- TNXB (PMID 34523531)

Interactions in context:
- [Glycochenodeoxycholic Acid co-treated with Deoxycholic Acid co-treated with Chenodeoxycholic Acid co-treated with Glycodeoxycholic Acid co-treated with Glycocholic Acid co-treated with Triclosan] results in increased expression of ABCB11 mRNA (PMID 33819548)
- [Triclosan co-treated with Glycochenodeoxycholic Acid co-treated with Deoxycholic Acid co-treated with Chenodeoxycholic Acid co-treated with Glycodeoxycholic Acid co-treated with Glycocholic Acid] results in increased expression of ABCC11 mRNA (PMID 34589561)
- [Glycochenodeoxycholic Acid co-treated with Deoxycholic Acid co-treated with Chenodeoxycholic Acid co-treated with Glycodeoxycholic Acid co-treated with Glycocholic Acid co-treated with Triclosan] results in increased expression of ABCC4 mRNA (PMID 33819548)
- [Triclosan co-treated with Glycochenodeoxycholic Acid co-treated with Deoxycholic Acid co-treated with Chenodeoxycholic Acid co-treated with Glycodeoxycholic Acid co-treated with Glycocholic Acid] results in decreased expression of ACOT12 mRNA (PMID 34589561)
- [Triclosan co-treated with Glycochenodeoxycholic Acid co-treated with Deoxycholic Acid co-treated with Chenodeoxycholic Acid co-treated with Glycodeoxycholic Acid co-treated with Glycocholic Acid] results in decreased expression of ACSM3 mRNA (PMID 34589561)
- [Triclosan co-treated with Glycochenodeoxycholic Acid co-treated with Deoxycholic Acid co-treated with Chenodeoxycholic Acid co-treated with Glycodeoxycholic Acid co-treated with Glycocholic Acid] results in decreased expression of ADH1B mRNA (PMID 34589561)
- [Triclosan co-treated with Glycochenodeoxycholic Acid co-treated with Deoxycholic Acid co-treated with Chenodeoxycholic Acid co-treated with Glycodeoxycholic Acid co-treated with Glycocholic Acid] results in decreased expression of ADH1C mRNA (PMID 34589561)
- [Triclosan co-treated with Glycochenodeoxycholic Acid co-treated with Deoxycholic Acid co-treated with Chenodeoxycholic Acid co-treated with Glycodeoxycholic Acid co-treated with Glycocholic Acid] results in decreased expression of ADH4 mRNA (PMID 34589561)
